Operon: aspC
Organism: Escherichia coli K-12 MG1655
Source: RegulonDB 14.5
Location: 984519-985709, reverse strand
Promoter sequences: the transcription start is the capital letter

Genes in order:
1. aspC (b0928): aspartate aminotransferase

Transcription units:
- aspC, from promoter aspCp, start -34 from aspC, sequence agcctgcgttttcatcagtaatagttggaattttgtaaatctcccgttaccctgatagcgGacttcccttctgtaaccata; activated by FNR; repressed by [2Fe-2S] cluster, FNR. Weak evidence, PMID 30810277, 21272324.
